FBXW12
Type: protein
Organism: Homo sapiens
Identifier: Q6X9E4
Protein name: F-box/WD repeat-containing protein 12

Targets:
- FBXW12 up-regulates the activity of Cullin 1-RBX1-Skp1 (complex) by binding. PMID 26171402
- FBXW12 destabilizes IL22RA1 by binding. PMID 26171402